HSPB7 (Homo sapiens): relations recorded in Comparative Toxicogenomics Database
Gene-to-gene relations here were derived automatically, often by joining two papers through a shared chemical. They need not mean that one gene acts on the other.

HSPB7 has its expression controlled by INS [PMID 28628672].
HSPB7 is affected by (-)-epigallocatechin 3-gallate [PMID 18851785]; (R)-pantothenic acid [PMID 19397697]; 2,3,7,8-tetrachlorodibenzodioxine [PMID 30096437]; 3-isobutyl-1-methyl-7H-xanthine [PMID 28628672]; Resveratrol [PMID 23557933]; aflatoxin B1 [PMID 27153756]; benzo[a]pyrene [PMID 27901495]; bisphenol A [PMID 27685785, 37567409]; copper(II) sulfate [PMID 19549813]; dexamethasone [PMID 22733784, 25047013, 28628672]; doxorubicin [PMID 29385562, 29803840]; folic acid [PMID 17320366]; indometacin [PMID 28628672]; nickel atom [PMID 25583101]; niclosamide [PMID 36318118]; sulforaphane [PMID 31838189]; sunitinib [PMID 31533062]; triclosan [PMID 30510588]; valproic acid [PMID 29154799].